Pathway figure: Schematic of important cell envelope biosynthetic pathways in Staphylococcus aureus
Paper: Accelerating the discovery of antibacterial compounds using pathway-directed whole cell screening. Leigh M. Matano, et al. Bioorg Med Chem. ;24(24):6307-6314. PMC5180449, F1
Text mining of the figure suggests these Homo sapiens genes: LTA, KLHDC2, TRIOBP, MFAP1

Caption: Schematic of important cell envelope biosynthetic pathways in Staphylococcus aureus. The S. aureus cell wall is composed of thick layers of peptidoglycan containing covalently bound wall teichoic acids (WTA). S. aureus also contains membrane-bound lipoteichoic acids (LTA). LTA and WTA are modified with D-alanine esters installed by DltABCD. In the schematic, selected WTA enzymes are shown in yellow, Dlt pathway enzymes are shown in orange, and LTA pathway enzymes are shown in pink. The targets of selected inhibitors mentioned in the text are indicated. Figure adapted from Rajagopal and Walker (2016)
